MNXR112749: glycoprotein 3-alpha-L-fucosyltransferase

Reaction: GDP (MNXM1103287) + G13056 (MNXM13388) = GDP-L-fucose (MNXM731357) + G00179 (MNXM9332)
Not balanced or not checked.
EC numbers: 2.4.1.214 (glycoprotein 3-alpha-L-fucosyltransferase)

The same reaction in each source database:
- KEGG R09318: GDP-L-fucose + G00179 <=> GDP + G13056
